Organism: Homo sapiens
Type: enzyme
Location: Cytoplasm; Golgi apparatus membrane; Peripheral membrane protein
General function: Involved in steroid metabolic process
Specific function: Binds cholesterol and a range of oxysterols. Cholesterol binding promotes the formation of a complex with PP2A and a tyrosine phosphatase which dephosphorylate ERK1/2, whereas 25- hydroxycholesterol causes its disassembly. Regulates cholesterol efflux by decreasing ABCA1 stability
Domains: PH (PF00169), Oxysterol_BP (PF01237)

Associated metabolites
25-Hydroxycholesterol

Gene Ontology
Process: steroid metabolic process; lipid metabolic process; primary metabolic process; metabolic process

References
PMID 15489334, PMID 19608861, PMID 18669648, PMID 19690332, PMID 15302935, PMID 17081983, PMID 18088087, PMID 19413330, PMID 16959974, PMID 18318008, PMID 1970801, PMID 11278871, PMID 15746430, PMID 18450749

Protein: Oxysterol-binding protein 1 (gene OSBP, UniProt P22059, HMDBP02829, locus 11q12-q13)